MNXR191470: UDP-D-xylose:beta-D-glucoside alpha-1,3-D-xylosyltransferase

Reaction: UDP (MNXM1102128) + a [protein with EGF-like domain]-3-O-[alpha-D-xylosyl-(1->3)-beta-D-glucosyl]-L-serine (MNXM22465) = UDP-alpha-D-xylose (MNXM1363954) + Glc-EGF-like-domain (MNXM18067)
Not balanced or not checked.
EC numbers: 2.4.2.42 (UDP-D-xylose:beta-D-glucoside alpha-1,3-D-xylosyltransferase)

The same reaction in each source database:
- SABIO-RK 12755: UDP-D-xylose + Glc-beta-Ser(53)-EGF-like domain of bovine factor IX(45-87) = UDP + Xyl-alpha(1-3)Glc-beta-Ser(53)-EGF-like domain of bovine factor IX(45-87)
- ModelSEED rxn21569 (UDP-D-xylose:beta-D-glucoside alpha-1,3-D-xylosyltransferase; RXN-11242.c; beta-glucoside alpha-1,3-xylosyltransferase): UDP-xylose + Glc-EGF-like-domain = UDP + Xyl-Glc-EGF-like-domain
